MNXR155221: 6-carboxyhexanoate-CoA ligase

Reaction: Pimeloyl-ACP methyl ester (MNXM1094009) + CoA (MNXM727276) + H2O (WATER) = 6-carboxyhexanoyl-CoA (MNXM727687) + methanol (MNXM729799) + acyl carrier protein
Not balanced or not checked.
Compounds:
- Pimeloyl-ACP methyl ester (MNXM1094009; biggM:pmlmeACP)
- CoA (MNXM727276; chebi:57287), C21H32N7O16P3S, charge -4, SMILES CC(C)(COP(=O)([O-])OP(=O)([O-])OC[C@H]1O[C@@H](N2C=NC3=C2N=CN=C3N)[C@H](O)[C@@H]1OP(=O)([O-])[O-])[C@@H](O)C(=O)NCCC(=O)NCCS
- H2O (WATER; mnx:WATER), H2O, charge 0, SMILES [H]O[H]
- 6-carboxyhexanoyl-CoA (MNXM727687; chebi:57360), C28H41N7O19P3S, charge -5, SMILES CC(C)(COP(=O)([O-])OP(=O)([O-])OC[C@H]1O[C@@H](N2C=NC3=C2N=CN=C3N)[C@H](O)[C@@H]1OP(=O)([O-])[O-])[C@@H](O)C(=O)NCCC(=O)NCCSC(=O)CCCCCC(=O)[O-]
- methanol (MNXM729799; chebi:17790), CH4O, charge 0, SMILES [H]OC([H])([H])[H]
- acyl carrier protein (named as in the source reaction)

The same reaction in each source database:
- BiGG CHCOAL_1 (6-carboxyhexanoate-CoA ligase): Acyl carrier protein + H+ + Methanol + Pimeloyl-CoA = Coenzyme A + H2O H2O + Pimeloyl-ACP methyl ester
